BRSK2
Type: protein
Organism: Homo sapiens
Identifier: Q8IWQ3
Protein name: Serine/threonine-protein kinase BRSK2

Curated causal relations that act on it:
1. PKA (protein family: PRKACA, PRKACG, PRKACB) up-regulates the activity of BRSK2 by phosphorylation at Thr260 (VDAARRLtLEHIQKH).
  Evidence (PMID 16870137; in vitro): BRSK2 is activated by cyclic AMP-dependent protein kinase A through phosphorylation at Thr260
2. STK11 (Serine/threonine-protein kinase STK11) up-regulates BRSK2 by phosphorylation at Thr174 (VGDSLLEtSCGSPHY).
  Evidence (PMID 14976552; Homo sapiens): Lkb1 is a master kinase that activates 13 kinases of the ampk subfamily, including mark/par-1we recently demonstrated that the lkb1 tumour suppressor kinase, in complex with the pseudokinase strad and the scaffolding protein mo25, phosphorylates and activates amp-activated protein kinase (ampk). A total of 12 human kinases (nuak1, nuak2, brsk1, brsk2, qik, qsk, sik, mark1, mark2, mark3, mark4 and melk) are related to ampk. Here we demonstrate that lkb1 can phosphorylate the t-loop of all the members of this subfamily, apart from melk, increasing their activity >50-fold